ddost, dolichyl-diphosphooligosaccharide--protein glycosyltransferase subunit (non-catalytic) (Danio rerio)

Lipid-related gene in the LIPID MAPS Proteome Database (LMP011754). Gene ID 406408. UniProt Q6NYS8.

Synonyms: zgc:66068; zgc:77478; wu:fa11d01
Alternate names: dolichyl-diphosphooligosaccharide--protein glycosyltransferase 48 kDa subunit; DDOST 48 kDa subunit; oligosaccharyl transferase 48 kDa subunit; dolichyl-diphosphooligosaccharide-protein glycosyltransferase
EC Number: 2.4.99.18
KEGG pathways: N-Glycan biosynthesis; Protein processing in endoplasmic reticulum
Reactome pathways: Advanced glycosylation endproduct receptor signaling
GO function: dolichyl-diphosphooligosaccharide-protein glycotransferase activity (IEA)
GO process: protein N-linked glycosylation via asparagine (IEA)
GO component: endoplasmic reticulum membrane (IEA); integral component of membrane (IEA)
Domains: Dolichyl-diphosphooligosaccharide--protein glycosyltransferase subunit WBP1